Regulation of cellular response to glucocorticoid by the transcription coregulator ZNF764. (Human)
GO-CAM causal activity model. Organism: Homo sapiens.

Steps, upstream to downstream:
1. transcription coregulator activity, enabled by ZNF764 [direct assay: PMID 28139699]
   input: NR3C1 [PMID 28139699]
   occurs in: nucleus [PMID 28139699]
   part of: cellular response to glucocorticoid stimulus [PMID 28139699]
   directly positively regulates (+) step 2 (NR3C1 DNA-binding transcription activator activity, RNA polymerase II-specific) [direct assay: PMID 28139699]
2. DNA-binding transcription activator activity, RNA polymerase II-specific, enabled by NR3C1 [direct assay: PMID 28139699]
   occurs in: nucleus [PMID 28139699]
   part of: cellular response to glucocorticoid stimulus [PMID 28139699]

Gene products: NR3C1, ZNF764